Pathway: molybdopterin biosynthesis
Organism: Xanthomonas citri pv. citri (strain 306)

Class: Cofactor biosynthesis

Member: GTP 3',8-cyclase, gene moaA (XAC1097), UniProt Q8PNH1, EC 4.1.99.22
  GTP + AH2 + S-adenosyl-L-methionine = (8S)-3',8-cyclo-7,8-dihydroguanosine 5'-triphosphate + 5'-deoxyadenosine + L-methionine + A + H(+) [RHEA:49576]
  Cofactors: [4Fe-4S] cluster
  Evidence for the pathway: by sequence model
Member: Cyclic pyranopterin monophosphate synthase, gene moaC (XAC1098), UniProt Q8PNH0, EC 4.6.1.17
  (8S)-3',8-cyclo-7,8-dihydroguanosine 5'-triphosphate = cyclic pyranopterin phosphate + diphosphate [RHEA:49580]
  Evidence for the pathway: by sequence model
